KCNQ1OT1 (Homo sapiens): relations recorded in Comparative Toxicogenomics Database
This database curates links between chemicals and genes. Its gene-to-gene pairs are inferred by rule, often only because both genes are linked to the same chemical, so the cited papers may not show a direct effect.

KCNQ1OT1 controls expression of TFRC [PMID 34648132].
KCNQ1OT1 has its expression controlled by MIR7-1 [PMID 34648132].
KCNQ1OT1 has its state changed by METTL14 [PMID 34648132].
KCNQ1OT1 is affected by 4,4'-sulfonyldiphenol [PMID 27685785]; N,N-diethyl-m-toluamide [PMID 28991164]; acrolein [PMID 32699268]; all-trans-retinoic acid [PMID 21934132]; alpha-pinene [PMID 32699268]; benzo[a]pyrene [PMID 27901495, 32234424]; crocidolite asbestos [PMID 29523930]; doxorubicin [PMID 29803840, 34648132]; fipronil [PMID 28991164]; formaldehyde [PMID 20655997]; methotrexate [PMID 24449571]; methylisothiazolinone [PMID 31629900]; ozone [PMID 32699268]; paracetamol [PMID 21420995]; perfluorooctanoic acid [PMID 36326898]; trichostatin A [PMID 24935251]; valproic acid [PMID 26705709, 29154799]; volatile organic compound [PMID 32699268].
KCNQ1OT1 is in a complex with IGF2BP1.